PPM1N (Homo sapiens): relations recorded in Comparative Toxicogenomics Database
Pathway Commons computed the links between genes from records about chemicals. Many just mean that two genes share a chemical or a treatment in the cited papers.

PPM1N has its expression controlled by NOG [PMID 27188386].
PPM1N is affected by BKM120 [PMID 36139627]; Lactic Acid [PMID 30851411]; arsenite(3-) [PMID 23974009]; bisphenol A [PMID 31601247]; carbamazepine [PMID 25979313]; copper(II) sulfate [PMID 19549813]; dorsomorphin [PMID 27188386]; entinostat [PMID 27188386]; fonofos [PMID 22847954]; parathion [PMID 22847954]; phenylmercury acetate [PMID 26272509, 27188386]; silicon dioxide [PMID 25895662]; sotorasib [PMID 36139627]; terbufos [PMID 22847954]; trametinib [PMID 36139627]; valproic acid [PMID 23179753, 25979313, 28001369, 29154799].